SLC6A16 (Homo sapiens): relations recorded in Comparative Toxicogenomics Database
This database curates links between chemicals and genes. Its gene-to-gene pairs are inferred by rule, often only because both genes are linked to the same chemical, so the cited papers may not show a direct effect.

SLC6A16 has its expression controlled by NOG [PMID 27188386].
SLC6A16 is affected by Arsenic Trioxide [PMID 20458559]; CGP 52608 [PMID 28238834]; N(alpha)-methyl-L-tryptophan [PMID 31054353]; N-methyl-4-phenylpyridinium [PMID 24810058]; aflatoxin B1 [PMID 22100608]; aristolochic acid A [PMID 33212167]; benzo[a]pyrene [PMID 32234424]; bis(2-ethylhexyl) phthalate [PMID 31163220]; butanal [PMID 26079696]; carbamazepine [PMID 17112801]; cyclosporin A [PMID 20106945]; dorsomorphin [PMID 27188386]; nickel atom [PMID 24768652, 25583101]; p-chloromercuribenzoic acid [PMID 26272509, 27188386]; phenobarbital [PMID 19159669]; silicon dioxide [PMID 25895662]; sodium arsenite [PMID 34032870]; sunitinib [PMID 31533062]; temozolomide [PMID 31758290]; valproic acid [PMID 23179753, 24383497, 26272509, 27188386, 28001369, 29154799].
SLC6A16 is in a complex with RORA.